Regulon: MntR regulon
Species: Mycobacterium flavescens PYR-GCK
Database: RegPrecise 3
Biological process: Manganese homeostasis
Effector: Manganese ion, (Mn2+)
Regulator family: DtxR
Regulator locus tag: Mflv_4026
Regulog: MntR - Mycobacteriaceae
Regulator type: Transcription factor
Regulation mode: repressor
Size: 4 genes in 2 operons
Method: comparative genomics reconstruction; positions are relative to the first gene's start codon

Regulated operons:
- mtsA-mtsB-mtsC. Site: AGTTTCGGCGACCCGAAATC at -35 (score 4.9). Genes: mtsA (Mflv_3168): Manganese ABC transporter, substrate-binding protein; mtsB (Mflv_3167): Manganese ABC transporter, ATP-binding protein; mtsC (Mflv_3166): Manganese ABC transporter, substrate-binding protein.
- mntH. Site: GGTTTCGTCTGGCCTAACTT at -54 (score 6.1). Genes: mntH (Mflv_1822): Manganese transport protein MntH.
